Reaction: a reduced iron-sulfur protein (MNXM5752) + Ox-Menaquinone-8-Oxidoreductases (MNXM588564) = iron-sulfur protein (MNXM57767) + Red-Menaquinol-8-Oxidoreductases (MNXM681081)
Not balanced or not checked.
Compounds:
- a reduced iron-sulfur protein (MNXM5752; metacycM:FeS-Proteins-Reduced)
- Ox-Menaquinone-8-Oxidoreductases (MNXM588564; seedM:cpd27734)
- iron-sulfur protein (MNXM57767; chebi:35135)
- Red-Menaquinol-8-Oxidoreductases (MNXM681081; seedM:cpd28059)

The same reaction in each source database:
- ModelSEED: FeS-Proteins-Reduced + Ox-Menaquinone-8-Oxidoreductases = FeS-Proteins + Red-Menaquinol-8-Oxidoreductases

Names: MEN-FE-RXN.c

Source identifiers: ModelSEED rxn27992
MetaNetX MNXR178168
